Regulon: sigA regulon (part 1 of 2)
Species: Bacillus subtilis subsp. subtilis str. 168
Database: Abasy Atlas
Regulator gene: BSU25200, RNA polymerase major sigma-43 factor (sigma-A)

Activated targets (1130):
- pstS (BSU24990), phosphate-binding protein PstS: weak evidence
- yutF (BSU32290), hydrolase YutF: weak evidence
- yutD (BSU32310), hypothetical protein: weak evidence
- yutE (BSU32300), hypothetical protein: weak evidence
- pta (BSU37660), phosphotransacetylase: weak evidence
- yciC (BSU03360), metal chaperone YciC: weak evidence
- yciB (BSU03350), L,D-transpeptidase YciB: weak evidence
- speH (BSU29010), S-adenosylmethionine decarboxylase: weak evidence
- rhaB (BSU31200), rhamnulokinase: weak evidence
- rhaM (BSU31190), L-rhamnose mutarotase: weak evidence
- speE (BSU37500), spermidine synthase: weak evidence
- speB (BSU37490), agmatinase: weak evidence
- znuA (BSU02850), Zn(II)-binding lipoprotein: weak evidence
- ganP (BSU34150), arabinogalactan oligomer transport system permease protein GanP: weak evidence
- ganQ (BSU34140), arabinogalactan oligomer transport system permease protein GanQ: weak evidence
- liaR (BSU33080), transcriptional regulatory protein LiaR: weak evidence
- liaS (BSU33090), sensor histidine kinase: weak evidence
- yazB (BSU00800), XRE family transcriptional regulator: weak evidence
- ganB (BSU34120), arabinogalactan endo-1,4-beta-galactosidase: weak evidence
- veg (BSU00440), protein Veg: weak evidence
- ganA (BSU34130), arabinogalactan type I oligomer exo-hydrolase: weak evidence
- thiE (BSU38290), thiamine-phosphate synthase: weak evidence
- ald (BSU31930), alanine dehydrogenase: weak evidence
- liaH (BSU33120), lia operon expression modulator LiaH: weak evidence
- codY (BSU16170), GTP-sensing transcriptional pleiotropic repressor CodY: weak evidence
- ohrR (BSU13150), organic hydroperoxide resistance transcriptional regulator: weak evidence
- tasA (BSU24620), spore coat protein N: weak evidence
- yvyI (BSU35790), mannose-6-phosphate isomerase YvyI: weak evidence
- yvyF (BSU35440), hypothetical protein: weak evidence
- yvyG (BSU35420), hypothetical protein: weak evidence
- ohrA (BSU13140), organic hydroperoxide resistance protein OhrA: weak evidence
- rpsN1 (BSU01290), ribosomal protein S14: weak evidence
- yhxA (BSU09260), aminotransferase YhxA: weak evidence
- fur (BSU23520), ferric uptake regulation protein: weak evidence
- yokA (BSU21660), resolvase homolog YokA: weak evidence
- yuxG (BSU31220), oxidoreductase: weak evidence
- yhcZ (BSU09330), transcriptional regulator: weak evidence
- ureC (BSU36640), urease subunit alpha: weak evidence
- yhcY (BSU09320), sensor histidine kinase: weak evidence
- hemN (BSU25500), oxygen-independent coproporphyrinogen-III oxidase 1: weak evidence
- glmS (BSU01780), glutamine--fructose-6-phosphate aminotransferase: weak evidence
- hemL (BSU28120), glutamate-1-semialdehyde 2,1-aminomutase: weak evidence
- hemB (BSU28130), delta-aminolevulinic acid dehydratase: weak evidence
- hemC (BSU28150), porphobilinogen deaminase: weak evidence
- hemA (BSU28170), glutamyl-tRNA reductase: weak evidence
- hemD (BSU28140), hypothetical protein: weak evidence
- hemZ (BSU09840), oxygen-independent coproporphyrinogen-III oxidase: weak evidence
- ywoD (BSU36480), MFS transporter: weak evidence
- hemX (BSU28160), protein HemX: weak evidence
- ywoC (BSU36490), isochorismatase: weak evidence
- ywoB (BSU36500), hypothetical protein: weak evidence
- rhaA (BSU31180), L-rhamnose isomerase: weak evidence
- glmM (BSU01770), phosphoglucosamine mutase: weak evidence
- BSU21670, pseudo: weak evidence
- yotF (BSU19900), hypothetical protein: weak evidence
- abrB (BSU00370), transition state regulatory protein AbrB: weak evidence
- yocH (BSU19210), cell wall-binding protein YocH: weak evidence
- bacB (BSU37730), bacilysin biosynthesis protein BacB: weak evidence
- frlB (BSU32610), fructosamine deglycase FrlB: weak evidence
- ytnM (BSU29280), hypothetical protein: weak evidence
- ytnL (BSU29290), hydrolase YtnL: weak evidence
- ytnI (BSU29320), glutaredoxin YtnI: weak evidence
- addB (BSU10620), ATP-dependent helicase/deoxyribonuclease subunit B: weak evidence
- addA (BSU10630), ATP-dependent helicase/nuclease subunit A: weak evidence
- birA (BSU22440), bifunctional protein BirA: weak evidence
- yisB (BSU10660), hypothetical protein: weak evidence
- melA (BSU30300), alpha-galactosidase: weak evidence
- nfrA1 (BSU38110), FMN-containing NADPH-linked nitro/flavin reductase: weak evidence
- sigA (BSU25200), RNA polymerase sigma factor RpoD: weak evidence
- yqkJ (BSU23550), catabolic NAD-dependent malic enzyme (conversion of malate into pyruvate): weak evidence
- ezrA (BSU29610), septation ring formation regulator EzrA: weak evidence
- sigB (BSU04730), RNA polymerase sigma-B factor: weak evidence
- sigE (BSU15320), RNA polymerase sigma-E factor: weak evidence
- sigD (BSU16470), RNA polymerase sigma-D factor: weak evidence
- sigG (BSU15330), RNA polymerase sigma-G factor: weak evidence
- sigI (BSU13450), RNA polymerase sigma factor SigI: weak evidence
- sigH (BSU00980), RNA polymerase sigma-H factor: weak evidence
- sul (BSU00770), dihydropteroate synthase: weak evidence
- sigM (BSU09520), RNA polymerase sigma factor SigM: weak evidence
- cheY (BSU16330), chemotaxis protein CheY: weak evidence
- folE (BSU22780), GTP cyclohydrolase 1: weak evidence
- sbcC (BSU10650), nuclease SbcCD subunit C: weak evidence
- cheD (BSU16460), chemoreceptor glutamine deamidase CheD: weak evidence
- cheB (BSU16420), chemotaxis response regulator protein-glutamate methylesterase: weak evidence
- menB (BSU30800), 1,4-dihydroxy-2-naphthoyl-CoA synthase: weak evidence
- folC (BSU28080), folylpolyglutamate synthase: weak evidence
- folB (BSU00780), dihydroneopterin aldolase: weak evidence
- sigX (BSU23100), RNA polymerase sigma factor SigX: weak evidence
- yacO (BSU00960), 23S rRNA (Gm2251)-methyltransferase: weak evidence
- folK (BSU00790), 2-amino-4-hydroxy-6- hydroxymethyldihydropteridine pyrophosphokinase: weak evidence
- ylqC (BSU16000), hypothetical protein: weak evidence
- med (BSU11300), transcriptional activator protein med: weak evidence
- cysI (BSU33430), assimilatory sulfite reductase (hemoprotein beta-subunit): weak evidence
- cysH (BSU15570), phosphoadenosine phosphosulfate reductase: weak evidence
- cysK (BSU00730), cysteine synthase: weak evidence
- cysJ (BSU33440), sulfite reductase [NADPH] flavoprotein alpha-component: weak evidence
- dhbF (BSU31960), dimodular nonribosomal peptide synthase: weak evidence
- spoIIGA (BSU15310), sporulation sigma-E factor-processing peptidase: weak evidence
- dhbE (BSU31980), 2,3-dihydroxybenzoate-AMP ligase: weak evidence
- dhbB (BSU31970), isochorismatase: weak evidence
- dhbC (BSU31990), isochorismate synthase DhbC: weak evidence
- cysC (BSU15600), adenylyl-sulfate kinase: weak evidence
- dhbA (BSU32000), 2,3-dihydro-2,3-dihydroxybenzoate dehydrogenase: weak evidence
- rpoC (BSU01080), DNA-directed RNA polymerase subunit beta': weak evidence
- rpoB (BSU01070), DNA-directed RNA polymerase subunit beta: weak evidence
- rpoA (BSU01430), DNA-directed RNA polymerase subunit alpha: weak evidence
- rpoE (BSU37160), DNA-directed RNA polymerase subunit delta: weak evidence
- cysP (BSU15580), sulfate permease CysP: weak evidence
- cysS (BSU00940), cysteine--tRNA ligase: weak evidence
- gltX (BSU00920), glutamate--tRNA ligase: weak evidence
- bsrG (BSU21546), phage toxin; type I toxin-antitoxin system: weak evidence
- sspH (BSU08110), small acid-soluble spore protein H: weak evidence
- skfE (BSU01950), SkfA peptide export ATP-binding protein SkfE: weak evidence
- gltR (BSU26670), LysR family transcriptional regulator: weak evidence
- sinR (BSU24610), XRE family transcriptional regulator: weak evidence
- skfF (BSU01960), bacteriocin-SkfA transport system permease SkfF: weak evidence
- tagD (BSU35740), glycerol-3-phosphate cytidylyltransferase: weak evidence
- tagE (BSU35730), poly(glycerol-phosphate) alpha-glucosyltransferase: weak evidence
- tagF (BSU35720), CDP-glycerol:poly: weak evidence
- tagG (BSU35710), teichoic acid translocation permease protein TagG: weak evidence
- drm (BSU23500), phosphopentomutase: weak evidence
- tagA (BSU35750), N-acetylmannosaminyltransferase: weak evidence
- tagB (BSU35760), CDP-glycerol:glycerophosphate glycerophosphotransferase: weak evidence
- sinI (BSU24600), SinR antagonist SinI: weak evidence
- valS (BSU28090), valine--tRNA ligase: weak evidence
- gltC (BSU18460), LysR family transcriptional regulator: weak evidence
- gltB (BSU18440), glutamate synthase (small subunit, NADP-dependent): weak evidence
- tagH (BSU35700), teichoic acids export ATP-binding protein TagH: weak evidence
- epsN (BSU34230), pyridoxal phosphate-dependent aminotransferase EpsN: weak evidence
- purS (BSU06460), hypothetical protein: weak evidence
- rpsE (BSU01330), 30S ribosomal protein S5: weak evidence
- murAA (BSU36760), UDP-N-acetylglucosamine 1-carboxyvinyltransferase 1: weak evidence
- rpsC (BSU01220), 30S ribosomal protein S3: weak evidence
- epsK (BSU34265), membrane protein EpsK: weak evidence
- epsH (BSU34300), glycosyltransferase EpsH: weak evidence
- epsI (BSU34290), pyruvyl transferase EpsI: weak evidence
- epsF (BSU34320), glycosyltransferase EpsF: weak evidence
- epsG (BSU34310), transmembrane protein EpsG: weak evidence
- rpsM (BSU01410), 30S ribosomal protein S13: weak evidence
- yesX (BSU07060), rhamnogalacturonan exolyase YesX: weak evidence
- rpsK (BSU01420), 30S ribosomal protein S11: weak evidence
- epsC (BSU34350), polysaccharide biosynthesis protein EpsC: weak evidence
- skfH (BSU01980), thioredoxin: weak evidence
- ccpA (BSU29740), catabolite control protein A: weak evidence
- perR (BSU08730), peroxide operon regulator: weak evidence
- rpsS (BSU01200), 30S ribosomal protein S19: weak evidence
- rpsR (BSU40890), 30S ribosomal protein S18: weak evidence
- rpsQ (BSU01250), 30S ribosomal protein S17: weak evidence
- rpsP (BSU15990), 30S ribosomal protein S16: weak evidence
- deoC (BSU39420), deoxyribose-phosphate aldolase: weak evidence
- ppiB (BSU23360), peptidyl-prolyl cis-trans isomerase: weak evidence
- sirB (BSU15620), sirohydrochlorin ferrochelatase: weak evidence
- liaF (BSU33100), LiaR negative effector LiaF: weak evidence
- disA (BSU00880), diadenylate cyclase; DNA integrity scanning protein; cell cycle checkpoint DNA scanning protein: weak evidence
- comGC (BSU24710), ComG operon protein 3: weak evidence
- comGB (BSU24720), ComG operon protein 2: weak evidence
- comGA (BSU24730), ComG operon protein 1: weak evidence
- mnmA (BSU27500), tRNA-specific 2-thiouridylase MnmA: weak evidence
- comGG (BSU24670), ComG operon protein 7: weak evidence
- comGF (BSU24680), ComG operon protein 6: weak evidence
- comGE (BSU24690), ComG operon protein 5: weak evidence
- yesR (BSU07000), rhamnogalacturonyl hydrolase: weak evidence
- ybgA (BSU02370), GntR family transcriptional regulator: weak evidence
- ybgB (BSU02380), membrane protein: weak evidence
- xerC (BSU16140), tyrosine recombinase XerC: weak evidence
- pucC (BSU32490), xanthine dehydrogenase subunit C: weak evidence
- phoP (BSU29110), alkaline phosphatase synthesis transcriptional regulatory protein PhoP: weak evidence
- tpiA (BSU33920), triosephosphate isomerase: weak evidence
- phoR (BSU29100), alkaline phosphatase synthesis sensor protein PhoR: weak evidence
- tuaB (BSU35600), teichuronic acid biosynthesis protein TuaB: weak evidence
- tuaC (BSU35590), teichuronic acid biosynthesis glycosyltransferase TuaC: weak evidence
- gapA (BSU33940), glyceraldehyde-3-phosphate dehydrogenase 1: weak evidence
- tuaA (BSU35610), pseudo: weak evidence
- BSU35239, pseudo: weak evidence
- tuaG (BSU35550), teichuronic acid biosynthesis glycosyltransferase TuaG: weak evidence
- malP (BSU08200), PTS maltose transporter subunit IIBC: weak evidence
- tuaE (BSU35570), teichuronic acid biosynthesis protein TuaE: weak evidence
- phoA (BSU09410), alkaline phosphatase: weak evidence
- rplGA (BSU16620), K-turn RNA binding protein: weak evidence
- phoD (BSU02620), alkaline phosphatase D: weak evidence
- thiM (BSU38300), hydroxyethylthiazole kinase: weak evidence
- yveK (BSU34370), modulator of protein tyrosine kinase EpsB involved in biofilm matrix formation: weak evidence
- yveL (BSU34360), protein tyrosine kinase involved in biofilm matrix formation: weak evidence
- ywrB (BSU36120), transporter: weak evidence
- csbA (BSU35180), general stress protein CsbA: weak evidence
- flgC (BSU16190), flagellar basal-body rod protein FlgC: weak evidence
- clpE (BSU13700), ATP-dependent Clp protease ATP-binding subunit ClpE: weak evidence
- yqiI (BSU24190), hypothetical protein: weak evidence
- des (BSU19180), fatty acid desaturase: weak evidence
- msmE (BSU30270), sugar ABC transporter substrate-binding protein: weak evidence
- ytxE (BSU29720), hypothetical protein: weak evidence
- ytxD (BSU29730), hypothetical protein: weak evidence
- ykzB (BSU13320), hypothetical protein: weak evidence
- era (BSU25290), GTPase Era: weak evidence
- ywkB (BSU37040), transporter: weak evidence
- narH (BSU37270), nitrate reductase beta chain: weak evidence
- mapB (BSU07690), methionine aminopeptidase B: weak evidence
- purQ (BSU06470), phosphoribosylformylglycinamidine synthase: weak evidence
- isp (BSU13190), farnesyl diphosphate synthase: weak evidence
- msmR (BSU30260), LacI family transcriptional regulator: weak evidence
- purT (BSU02230), phosphoribosylglycinamide formyltransferase: weak evidence
- purD (BSU06530), phosphoribosylamine--glycine ligase: weak evidence
- leuD (BSU28250), 3-isopropylmalate dehydratase small subunit: weak evidence
- tilS (BSU00670), tRNA(ile)-lysidine synthase: weak evidence
- ykzG (BSU14540), hypothetical protein: weak evidence
- purC (BSU06450), phosphoribosylaminoimidazole-succinocarboxamide synthase: weak evidence
- purB (BSU06440), adenylosuccinate lyase: weak evidence
- purA (BSU40420), adenylosuccinate synthetase: weak evidence
- trxA (BSU28500), thioredoxin: weak evidence
- narI (BSU37250), nitrate reductase gamma chain: weak evidence
- purF (BSU06490), amidophosphoribosyltransferase: weak evidence
- purE (BSU06420), N5-carboxyaminoimidazole ribonucleotide mutase: weak evidence
- narJ (BSU37260), nitrate reductase molybdenum cofactor assembly chaperone NarJ: weak evidence
- purK (BSU06430), N5-carboxyaminoimidazole ribonucleotide synthase: weak evidence
- ylaA (BSU14710), hypothetical protein: weak evidence
- ylaB (BSU14720), hypothetical protein: weak evidence
- purH (BSU06520), bifunctional purine biosynthesis protein PurH: weak evidence
- ylaD (BSU14740), anti-sigma-YlaC factor YlaD: weak evidence
- purN (BSU06510), phosphoribosylglycinamide formyltransferase: weak evidence
- purM (BSU06500), phosphoribosylformylglycinamidine cyclo-ligase: weak evidence
- purL (BSU06480), phosphoribosylformylglycinamidine synthase: weak evidence
- efeN (BSU38260), deferrochelatase/peroxidase EfeN: weak evidence
- ylaC (BSU14730), RNA polymerase sigma factor YlaC: weak evidence
- ydcH (BSU04770), MarR family transcriptional regulator: weak evidence
- albA (BSU37370), antilisterial bacteriocin subtilosin biosynthesis protein AlbA: weak evidence
- ydcG (BSU04760), hypothetical protein: weak evidence
- albC (BSU37390), ABC transporter ATP-binding protein: weak evidence
- albB (BSU37380), antilisterial bacteriocin subtilosin biosynthesis protein AlbB: weak evidence
- albE (BSU37410), antilisterial bacteriocin subtilosin biosynthesis protein AlbE: weak evidence
- albD (BSU37400), antilisterial bacteriocin subtilosin biosynthesis protein AlbD: weak evidence
- albG (BSU37430), antilisterial bacteriocin subtilosin biosynthesis protein AlbG: weak evidence
- eno (BSU33900), enolase: weak evidence
- pucG (BSU32520), purine catabolism protein PucG: weak evidence
- rapI (BSU05010), response regulator aspartate phosphatase I: weak evidence
- rapH (BSU06830), response regulator aspartate phosphatase H: weak evidence
- yqgI (BSU24970), phosphate ABC transporter (permease): weak evidence
- plsX (BSU15890), phosphate acyltransferase: weak evidence
- rapC (BSU03770), response regulator aspartate phosphatase C: weak evidence
- rapB (BSU36690), response regulator aspartate phosphatase B: weak evidence
- rapA (BSU12430), response regulator aspartate phosphatase A: weak evidence
- rapG (BSU40300), response regulator aspartate phosphatase G: weak evidence
- rapD (BSU36380), response regulator aspartate phosphatase D: weak evidence
- secA (BSU35300), protein translocase subunit SecA: weak evidence
- spoIIE (BSU00640), stage II sporulation protein E: weak evidence
- yqzE (BSU24660), hypothetical protein: weak evidence
- secE (BSU01000), preprotein translocase subunit SecE: weak evidence
- azoR2 (BSU33540), NADH:dichloroindophenol oxidoreductase (2-methylhydroquinone resistance): weak evidence
- fabHA (BSU11330), 3-oxoacyl-[acyl-carrier-protein] synthase 3 protein 1: weak evidence
- ilvH (BSU28300), acetolactate synthase small subunit: weak evidence
- maf (BSU28050), septum formation protein Maf: weak evidence
- srfAA (BSU03480), surfactin synthase subunit 1: weak evidence
- srfAC (BSU03510), surfactin synthase subunit 3: weak evidence
- srfAB (BSU03490), surfactin synthase subunit 2: weak evidence
- srfAD (BSU03520), surfactin synthase thioesterase subunit: weak evidence
- ilvC (BSU28290), ketol-acid reductoisomerase: weak evidence
- ilvB (BSU28310), acetolactate synthase large subunit: weak evidence
- narK (BSU37320), nitrite extrusion protein: weak evidence
- argC (BSU11190), N-acetyl-gamma-glutamyl-phosphate reductase: weak evidence
- groL (BSU06030), chaperonin large subunit: weak evidence
- nrgA (BSU36510), ammonium transporter: weak evidence
- cwlO (BSU34800), peptidoglycan DL-endopeptidase CwlO: weak evidence
- nrgB (BSU36520), nitrogen-regulated PII-like regulator protein: weak evidence
- yueD (BSU31840), benzil reductase: weak evidence
- xynB (BSU17580), beta-xylosidase: weak evidence
- cggR (BSU33950), central glycolytic genes regulator: weak evidence
- levB (BSU34460), levanbiose-producing levanase: weak evidence
- recU (BSU22310), holliday junction resolvase RecU: weak evidence
- engB (BSU28190), GTP-binding protein EngB: weak evidence
- yuxH (BSU31740), cyclic di-GMP phosphodiesterase: weak evidence
- fadR (BSU28550), fatty acid metabolism regulator protein: weak evidence
- allB (BSU32410), allantoinase: weak evidence
- mrgA (BSU32990), metalloregulation DNA-binding stress protein: weak evidence
- fadB (BSU28540), enoyl-CoA hydratase: weak evidence
- fadA (BSU32830), acetyl-CoA C-acyltransferase: weak evidence
- yxbA (BSU39900), hypothetical protein: weak evidence
- fadF (BSU37180), hypothetical protein: weak evidence
- fadE (BSU32820), acyl-CoA dehydrogenase: weak evidence
- yxbB (BSU39890), hypothetical protein: weak evidence
- ribBA (BSU23260), fused 3,4-dihydroxy-2-butanone 4-phosphate synthase and GTP cyclohydrolase II: weak evidence
- albF (BSU37420), zinc protease AlbF: weak evidence
- mgfK (BSU34760), gluconeogenesis morphogenetic factor (UDP-sugar binding): weak evidence
- mhqP (BSU05500), putative membrane bound oxidoreductase: weak evidence
- yulB (BSU31210), DeoR family transcriptional regulator: weak evidence
- yrpE (BSU26830), zinc-binding protein: weak evidence
- mhqA (BSU12870), ring-cleaving dioxygenase MhqA: weak evidence
- mhqD (BSU19560), putative hydrolase: weak evidence
- mhqE (BSU19570), putative thiol-dependent lyase/dioxygenase: weak evidence
- panE (BSU15110), 2-dehydropantoate 2-reductase: weak evidence
- sboA (BSU37350), subtilosin-A: weak evidence
- citR (BSU09430), LysR family transcriptional regulator: weak evidence
- mhqN (BSU05480), putative oxidoreductase: weak evidence
- mhqO (BSU05490), putative dioxygenase: weak evidence
- ureB (BSU36650), urease subunit beta: weak evidence
- rbsK (BSU35920), ribokinase: weak evidence
- ylxG (BSU16280), flagellar hook capping protein: weak evidence
- ylxF (BSU16260), FlaA locus 22.9 kDa protein: weak evidence
- rbsA (BSU35940), ribose import ATP-binding protein RbsA: weak evidence
- pyrAB (BSU15520), pyrimidine-specific carbamoyl-phosphate synthetase (large subunit): weak evidence
- pyrAA (BSU15510), carbamoyl-phosphate synthase pyrimidine-specific small chain: weak evidence
- ylxH (BSU16410), flagellum site-determining protein YlxH: weak evidence
- rbsD (BSU35930), D-ribose pyranase: weak evidence
- ylxM (BSU15970), hypothetical protein: weak evidence
- ywdA (BSU38030), hypothetical protein: weak evidence
- ylxR (BSU16610), hypothetical protein: weak evidence
- ybdZ (BSU31959), hypothetical protein: weak evidence
- mrnC (BSU00950), mini-ribonuclease 3: weak evidence
- rsiX (BSU23090), sigma-X negative effector: weak evidence
- yotE (BSU19910), hypothetical protein: weak evidence
- rbsR (BSU35910), ribose operon repressor: weak evidence
- ytmI (BSU29390), N-acetyltransferase YtmI: weak evidence
- mtnA (BSU13550), methylthioribose-1-phosphate isomerase: weak evidence
- divIB (BSU15240), cell division protein DivIB: weak evidence
- mtnB (BSU13610), methylthioribulose-1-phosphate dehydratase: weak evidence
- mtnE (BSU13580), methionine-glutamine aminotransferase: weak evidence
- mtnD (BSU13620), acireductone dioxygenase: weak evidence
- ftsA (BSU15280), cell division protein FtsA: weak evidence
- nadC (BSU27860), nicotinate-nucleotide pyrophosphorylase: weak evidence
- nadB (BSU27870), L-aspartate oxidase: weak evidence
- gudB (BSU22960), cryptic catabolic NAD-specific glutamate dehydrogenase GudB: weak evidence
- ywbI (BSU38310), HTH-type transcriptional regulator YwbI: weak evidence
- grpE (BSU25480), heat shock protein GrpE: weak evidence
- ftsH (BSU00690), ATP-dependent zinc metalloprotease FtsH: weak evidence
- ftsW (BSU14850), lipid II flippase FtsW: weak evidence
- glyA (BSU36900), serine hydroxymethyltransferase: weak evidence
- mtnU (BSU13570), hydrolase: weak evidence
- mtnW (BSU13590), 2,3-diketo-5-methylthiopentyl-1-phosphate enolase: weak evidence
- nadR (BSU27890), transcription repressor NadR: weak evidence
- glnT (BSU02420), sodium/glutamine symporter GlnT: weak evidence
- ftsZ (BSU15290), cell division protein FtsZ: weak evidence
- ftsY (BSU15950), signal recognition particle receptor FtsY: weak evidence
- yfmO (BSU07400), MFS transporter: weak evidence
- dapA (BSU16770), 4-hydroxy-tetrahydrodipicolinate synthase: weak evidence
- mdh (BSU29120), malate dehydrogenase: weak evidence
- dapB (BSU22490), 4-hydroxy-tetrahydrodipicolinate reductase: weak evidence
- dapG (BSU16760), aspartokinase 1: weak evidence
- moxC (BSU29310), monooxygenase (S-alkyl substrates): weak evidence
- rplV (BSU01210), 50S ribosomal protein L22: weak evidence
- rplW (BSU01180), 50S ribosomal protein L23: weak evidence
- eglS (BSU18130), endoglucanase: weak evidence
- ywzB (BSU36780), membrane protein: weak evidence
- rplS (BSU16040), 50S ribosomal protein L19: weak evidence
- rplP (BSU01230), 50S ribosomal protein L16: weak evidence
- rplQ (BSU01440), 50S ribosomal protein L17: weak evidence
- rplN (BSU01260), 50S ribosomal protein L14: weak evidence
- rplO (BSU01350), 50S ribosomal protein L15: weak evidence
- yqzL (BSU25289), hypothetical protein: weak evidence
- yqzO (BSU26259), hypothetical protein: weak evidence
- rplF (BSU01310), 50S ribosomal protein L6: weak evidence
- rplD (BSU01170), 50S ribosomal protein L4: weak evidence
- rplE (BSU01280), 50S ribosomal protein L5: weak evidence
- rplB (BSU01190), 50S ribosomal protein L2: weak evidence
- rplC (BSU01160), 50S ribosomal protein L3: weak evidence
- nupC (BSU39410), pyrimidine nucleoside transport protein: weak evidence
- ypqE (BSU22230), PTS system transporter subunit IIA YpqE: weak evidence
- gapB (BSU29020), glyceraldehyde-3-phosphate dehydrogenase 2: weak evidence
- ytfP (BSU30060), hypothetical protein: weak evidence
- nrdF (BSU17390), ribonucleoside-diphosphate reductase subunit beta: weak evidence
- yeaB (BSU06320), transporter: weak evidence
- blt (BSU26590), multidrug resistance protein 2: weak evidence
- rbfA (BSU16650), ribosome-binding factor A: weak evidence
- whiA (BSU34750), sporulation transcription regulator WhiA: weak evidence
- metC (BSU11880), cystathionine beta-lyase: weak evidence
- sda (BSU25690), sporulation inhibitor sda: weak evidence
- mtlR (BSU04160), transcriptional regulator MtlR: weak evidence
- tetL (BSU40780), tetracycline resistance leader peptide: weak evidence
- metI (BSU11870), cystathionine gamma-synthase and O-acetylhomoserine thiolyase: weak evidence
- smc (BSU15940), chromosome partition protein Smc: weak evidence
- yvcR (BSU34700), ABC transporter ATP-binding protein: weak evidence
- yesO (BSU06970), ABC transporter substrate-binding protein: weak evidence
- sbp (BSU15270), small basic protein: weak evidence
- yvcS (BSU34690), ABC transporter permease: weak evidence
- frlD (BSU32570), fructosamine kinase FrlD: weak evidence
- prfB (BSU35290), peptide chain release factor 2: weak evidence
- pucA (BSU32510), xanthine dehydrogenase subunit A: weak evidence
- rpmGB (BSU00990), ribosomal protein L33: weak evidence
- yqxD (BSU25230), hypothetical protein: weak evidence
- guaD (BSU13170), guanine deaminase: weak evidence
- yesZ (BSU07080), beta-galactosidase YesZ: weak evidence
- yesY (BSU07070), rhamnogalacturonan acetylesterase YesY: weak evidence
- asd (BSU16750), aspartate-semialdehyde dehydrogenase: weak evidence
- yesW (BSU07050), rhamnogalacturonan endolyase YesW: weak evidence
- yesV (BSU07040), hypothetical protein: weak evidence
- yesU (BSU07030), hypothetical protein: weak evidence
- yesS (BSU07010), AraC family transcriptional regulator: weak evidence
- BSU_29679: weak evidence
- yesQ (BSU06990), ABC transporter permease: weak evidence
- yesP (BSU06980), ABC transporter permease: weak evidence
- etfA (BSU28520), electron transfer flavoprotein subunit alpha: weak evidence
- etfB (BSU28530), electron transfer flavoprotein subunit beta: weak evidence
- recO (BSU25280), DNA repair protein RecO: weak evidence
- recA (BSU16940), recombinase RecA: weak evidence
- recF (BSU00040), DNA replication and repair protein RecF: weak evidence
- ybbA (BSU01600), hypothetical protein: weak evidence
- bmrR (BSU24020), MerR family transcriptional regulator: weak evidence
- yurM (BSU32580), fructose-amino acid permease: weak evidence
- yurN (BSU32590), fructose-amino acid permease: weak evidence
- yurO (BSU32600), fructose amino acid-binding lipoprotein: weak evidence
- yurJ (BSU32550), ABC transporter ATP-binding protein: weak evidence
- carB (BSU11240), carbamoyl-phosphate synthase arginine-specific large chain: weak evidence
- argB (BSU11210), acetylglutamate kinase: weak evidence
- carA (BSU11230), carbamoyl-phosphate synthase arginine-specific small chain: weak evidence
- bmrA (BSU34820), multidrug resistance ABC transporter ATP-binding/permease protein BmrA: weak evidence
- ybbR (BSU01760), YbbR-like domain-containing protein YbbR: weak evidence
- argF (BSU11250), ornithine carbamoyltransferase: weak evidence
- ybbP (BSU01750), hypothetical protein: weak evidence
- cymR (BSU27520), Rrf2 family transcriptional regulator: weak evidence
- citZ (BSU29140), citrate synthase 2: weak evidence
- folE2 (BSU03340), GTP cyclohydrolase I: weak evidence
- arsR (BSU25810), arsenical resistance operon repressor: weak evidence
- htrA (BSU12900), serine protease Do-like HtrA: weak evidence
- BSU_misc_RNA_2, miscRNA: weak evidence
- yfmP (BSU07390), MerR family transcriptional regulator: weak evidence
- ykuP (BSU14170), flavodoxin-2: weak evidence
- spxA (BSU11500), regulatory protein spx: weak evidence
- pgk (BSU33930), phosphoglycerate kinase: weak evidence
- kduI (BSU22130), 4-deoxy-l-threo-5-hexosulose-uronate ketol-isomerase: weak evidence
- ytpR (BSU29820), tRNA-binding protein YtpR: weak evidence
- ytpQ (BSU29830), hypothetical protein: weak evidence
- ytpP (BSU29840), thioredoxin: weak evidence
- ykuO (BSU14160), hypothetical protein: weak evidence
- citM (BSU07610), Mg(2+)/citrate complex secondary transporter: weak evidence
- ykuM (BSU14140), transcriptional repressor of citB and citZ: weak evidence
- citA (BSU09440), citrate synthase: weak evidence
- citB (BSU18000), aconitate hydratase: weak evidence
- gtaB (BSU35670), UTP--glucose-1-phosphate uridylyltransferase: weak evidence
- yfmG (BSU07480), hypothetical protein: weak evidence
- gntK (BSU40060), gluconokinase: weak evidence
- degQ (BSU31720), degradation enzyme regulation protein DegQ: weak evidence
- pucB (BSU32500), purine catabolism protein PucB: weak evidence
- ymfC (BSU16810), GntR family transcriptional regulator: weak evidence
- pucD (BSU32480), xanthine dehydrogenase subunit D: weak evidence
- pucE (BSU32470), xanthine dehydrogenase subunit E: weak evidence
- pucF (BSU32530), allantoate amidohydrolase: weak evidence
- sacB (BSU34450), levansucrase: weak evidence
- yxnB (BSU39910), hypothetical protein: weak evidence
- pucJ (BSU32430), uric acid permease PucJ: weak evidence
- pucK (BSU32440), uric acid permease PucK: weak evidence
- pucL (BSU32450), urate oxidase with peroxide reductase N-terminal domain: weak evidence
- pucM (BSU32460), 5-hydroxyisourate hydrolase: weak evidence
- kdgA (BSU22100), KHG/KDPG aldolase: weak evidence
- gntZ (BSU40080), 6-phosphogluconate dehydrogenase: weak evidence
- ahpC (BSU40090), alkyl hydroperoxide reductase subunit C: weak evidence
- sacP (BSU38050), PTS system sucrose-specific EIIBC component: weak evidence
- gntR (BSU40050), gluconate operon transcriptional repressor: weak evidence
- gntP (BSU40070), gluconate permease: weak evidence
- sacY (BSU38420), levansucrase and sucrase synthesis operon antiterminator: weak evidence
- sacX (BSU38410), negative regulator of SacY activity: weak evidence
- expZ (BSU05610), ATP-binding cassette efflux transporter: weak evidence
- tcyJ (BSU29380), L-cystine-binding protein TcyJ: weak evidence
- kinE (BSU13530), sporulation kinase E: weak evidence
- tcyL (BSU29360), L-cystine transport system permease protein TcyL: weak evidence
- tcyM (BSU29350), L-cystine transport system permease protein TcyM: weak evidence
- tcyN (BSU29340), L-cystine import ATP-binding protein TcyN: weak evidence
- lutP (BSU34190), L-lactate permease: weak evidence
- yqcK (BSU25800), hypothetical protein: weak evidence
- ogt (BSU13540), methylated-dna--protein-cysteine methyltransferase: weak evidence
- pstB1 (BSU24950), phosphate ABC transporter (ATP-binding protein): weak evidence
- msrB (BSU21680), peptide methionine R-sulfoxide reductase: weak evidence
- mbl (BSU36410), MreB-like protein: weak evidence
- msrA (BSU21690), peptide methionine sulfoxide reductase MsrA: weak evidence
- xylA (BSU17600), xylose isomerase: weak evidence
- treP (BSU07800), PTS system trehalose-specific EIIBC component: weak evidence
- treR (BSU07820), trehalose operon transcriptional repressor: weak evidence
- yszB (BSU27910), transcriptional repressor of operons hom-thrCB and thrD: weak evidence
- parE (BSU18090), DNA topoisomerase 4 subunit B: weak evidence
- copA (BSU33500), copper-exporting P-type ATPase A: weak evidence
- parC (BSU18100), DNA topoisomerase 4 subunit A: weak evidence
- ywtC (BSU35870), factor required extrachromosomal elements maintenance: weak evidence
- ydfM (BSU05470), transporter: weak evidence
- misCA (BSU41040), Sec-independent factor for membrane protein insertion (YidC/SpoIIIJ family): weak evidence
- ydfK (BSU05450), membrane protein: weak evidence
- dnaA (BSU00010), chromosomal replication initiator protein DnaA: weak evidence
- mccA (BSU27260), O-acetylserine dependent cystathionine beta-synthase: weak evidence
- cccA (BSU25190), cytochrome c-550: weak evidence
- opuAC (BSU03000), glycine betaine-binding protein OpuAC: weak evidence
- dnaG (BSU25210), DNA primase: weak evidence
- acdA (BSU37170), acyl-CoA dehydrogenase: weak evidence
- copZ (BSU33510), copper chaperone CopZ: weak evidence
- tatAd (BSU02630), component of the twin-arginine pre-protein translocation pathway: weak evidence
- nifS (BSU27880), cysteine desulfurase NifS: weak evidence
- dnaJ (BSU25460), chaperone protein DnaJ: weak evidence
- acpA (BSU15920), acyl carrier protein: weak evidence
- ypzF (BSU22019), hypothetical protein: weak evidence
- ylqD (BSU16010), hypothetical protein: weak evidence
- yjmD (BSU12330), zinc-type alcohol dehydrogenase: weak evidence
- yjmB (BSU12310), putative Na+:altronate/mannonate symporter: weak evidence
- yjmC (BSU12320), oxidoreductase: weak evidence
- tcyK (BSU29370), L-cystine-binding protein TcyK: weak evidence
- ywfG (BSU37690), aspartate aminotransferase: weak evidence
- prs (BSU00510), ribose-phosphate pyrophosphokinase: weak evidence
- prmA (BSU25450), ribosomal protein L11 methyltransferase: weak evidence
- sdhA (BSU28440), succinate dehydrogenase flavoprotein subunit: weak evidence
- kinB (BSU31450), sporulation kinase B: weak evidence
- pdhB (BSU14590), pyruvate dehydrogenase E1 component subunit beta: weak evidence
- sdhB (BSU28430), succinate dehydrogenase iron-sulfur subunit: weak evidence
- pdhD (BSU14610), dihydrolipoyl dehydrogenase: weak evidence
- kinC (BSU14490), sporulation kinase C: weak evidence
- aprE (BSU10300), subtilisin E: weak evidence
- gmuR (BSU05850), GntR family transcriptional regulator: weak evidence
- minJ (BSU35220), cell division topological determinant MinJ: weak evidence
- dnaK (BSU25470), chaperone protein DnaK: weak evidence
- licA (BSU38570), PTS system lichenan transporter subunit IIA: weak evidence
- licB (BSU38590), PTS system lichenan transporter subunit IIB: weak evidence
- licC (BSU38580), PTS system lichenan transporter subunit IIC: weak evidence
- minD (BSU27990), septum site-determining protein MinD: weak evidence
- lutC (BSU34030), component of an iron-sulfur oxidase for L-lactate utilization: weak evidence
- yfkJ (BSU07880), low molecular weight protein-tyrosine-phosphatase YfkJ: weak evidence
- gmuC (BSU05830), PTS system oligo-beta-mannoside transporter subunit IIC: weak evidence
- treA (BSU07810), trehalose-6-phosphate hydrolase: weak evidence
- gmuA (BSU05820), PTS system oligo-beta-mannoside transporter subunit IIA: weak evidence
- gmuG (BSU05880), mannan endo-1,4-beta-mannosidase: weak evidence
- gmuF (BSU05870), mannose-6-phosphate isomerase GmuF: weak evidence
- gmuE (BSU05860), fructokinase: weak evidence
- gmuD (BSU05840), 6-phospho-beta-glucosidase GmuD: weak evidence
- yneN (BSU18010), thioredoxin: weak evidence
- licR (BSU38600), licABCH operon regulator: weak evidence
- licT (BSU39080), transcription antiterminator LicT: weak evidence
- aprX (BSU17260), serine protease AprX: weak evidence
- yxaM (BSU39930), MFS transporter: weak evidence
- qcrB (BSU22550), menaquinol-cytochrome c reductase cytochrome b subunit: weak evidence
- gyrB (BSU00060), DNA gyrase subunit B: weak evidence
- cheW (BSU16440), chemotaxis protein CheW: weak evidence
- gabT (BSU03900), 4-aminobutyrate aminotransferase: weak evidence
- gabR (BSU03890), GntR family transcriptional regulator: weak evidence
- gabP (BSU06310), GABA permease: weak evidence
- infB (BSU16630), translation initiation factor IF-2: weak evidence
- yydJ (BSU40140), peptide export permease protein YydJ: weak evidence
- yacP (BSU00970), hypothetical protein: weak evidence
- groS (BSU06020), chaperonin small subunit: weak evidence
- gabD (BSU03910), succinate-semialdehyde dehydrogenase: weak evidence
- pyc (BSU14860), pyruvate carboxylase: weak evidence
- yydH (BSU40160), peptide zinc metalloprotease protein YydH: weak evidence
- sbcD (BSU10640), nuclease SbcCD subunit D: weak evidence
- qcrC (BSU22540), menaquinol-cytochrome c reductase cytochrome b/c subunit: weak evidence
- yydI (BSU40150), peptide export ATP-binding protein YydI: weak evidence
- lcfA (BSU28560), long-chain-fatty-acid--CoA ligase: weak evidence
- ycnL (BSU03970), hypothetical protein: weak evidence
- ycnJ (BSU03950), copper transport protein YcnJ: weak evidence
- ywmB (BSU36770), hypothetical protein: weak evidence
- ycnI (BSU03940), hypothetical protein: weak evidence
- argD (BSU11220), acetylornithine aminotransferase: weak evidence
- comFA (BSU35470), ComF operon protein 1: weak evidence
- comFB (BSU35460), ComF operon protein 2: weak evidence
- comFC (BSU35450), ComF operon protein 3: weak evidence
- ybfK (BSU02260), carboxylesterase YbfK: weak evidence
- fliI (BSU16240), flagellum-specific ATP synthase: weak evidence
- ctsR (BSU00830), transcriptional regulator CtsR: weak evidence
- flgL (BSU35400), flagellar hook-associated protein 3: weak evidence
- ybfM (BSU02280), membrane protein: weak evidence
- fliH (BSU16230), flagellar assembly protein FliH: weak evidence
- cdd (BSU25300), cytidine deaminase: weak evidence
- ggaA (BSU35690), minor teichoic acid biosynthesis protein GgaA: weak evidence
- adaB (BSU01820), methylated-dna--protein-cysteine methyltransferase: weak evidence
- ggaB (BSU35680), minor teichoic acid biosynthesis protein GgaB: weak evidence
- menH (BSU30810), 2-succinyl-6-hydroxy-2, 4-cyclohexadiene-1-carboxylate synthase: weak evidence
- ysxA (BSU28040), conserved nucleotide-related metabolism protein: weak evidence
- menD (BSU30820), 2-succinyl-5-enolpyruvyl-6-hydroxy-3- cyclohexene-1-carboxylate synthase: weak evidence
- menE (BSU30790), 2-succinylbenzoate--CoA ligase: weak evidence
- menF (BSU30830), menaquinone-specific isochorismate synthase: weak evidence
- comEB (BSU25580), ComE operon protein 2: weak evidence
- gltA (BSU18450), glutamate synthase [NADPH] large chain: weak evidence
- ytlI (BSU29400), LysR family transcriptional regulator: weak evidence
- menC (BSU30780), o-succinylbenzoate synthase: weak evidence
- ybzG (BSU01389), ribosome-binding protein YbzG: weak evidence
- clpX (BSU28220), ATP-dependent Clp protease ATP-binding subunit ClpX: weak evidence
- xylB (BSU17610), xylulose kinase: weak evidence
- nagP (BSU07700), PTS system N-acetylglucosamine-specific EIICB component: weak evidence
